Reaction: ATP + Coenzyme A + 3-Hydroxypropanoate <-> Diphosphate + AMP + 3-Hydroxypropanoyl-CoA (SABIO-RK)

Metallosphaera sedula: 3-hydroxypropionyl-CoA synthase (EC 6.2.1.36), Msed_1456 (A4YGR1). Source: 3-Hydroxypropionyl-coenzyme A synthetase from Metallosphaera sedula, an enzyme involved in autotrophic CO2 fixation (PMID 18165310).
  - 3-Hydroxypropanoate + ATP + Coenzyme A => 3-Hydroxypropanoyl-CoA + Diphosphate + AMP; 65 °C; Km(3-Hydroxypropanoate) 0.00018 M, kcat 23 s^-1, Km(ATP) 4.5e-05 M, concentration(ATP) 0.003 M, concentration(3-Hydroxypropanoate) 0.002 M, specific enz. activity 0.0003 mol s^-1 g^-1, concentration(Coenzyme A) 0.00015 M
  - 3-Hydroxypropanoate + ATP + Coenzyme A => AMP + Diphosphate + 3-Hydroxypropanoyl-CoA; 45 °C; concentration(unknown compound) 0.008 to 0.022 mg/ml, Km(3-Hydroxypropanoate) 0.00018 ± 3e-05 M, concentration(ATP) 0.003 M, concentration(Coenzyme A) 0.0001 to 0.0005 M, kcat 5.7 ± 0.3 s^-1, kcat/Km(3-Hydroxypropanoate) 3.2e+04 ± 2000 M^-1 s^-1
Sulfolobus tokodaii: 3-hydroxypropionyl-CoA synthase (EC 6.2.1.36), STK_07830 (Q973W5). Source: 3-Hydroxypropionyl-coenzyme A synthetase from Metallosphaera sedula, an enzyme involved in autotrophic CO2 fixation (PMID 18165310).
  - Coenzyme A + 3-Hydroxypropanoate + ATP => Diphosphate + AMP + 3-Hydroxypropanoyl-CoA; recombinant; 65 °C; kcat 8 s^-1, concentration(ATP) 0.003 M, concentration(3-Hydroxypropanoate) 0.002 M, Km(3-Hydroxypropanoate) 0.00019 M, Km(ATP) 0.00011 M, specific enz. activity 0.0001117 mol s^-1 g^-1, concentration(Coenzyme A) 0.00015 M